Operon: rimJ
Species: Escherichia coli K-12 MG1655
Database: RegulonDB 14.5
Location: 1125562-1126146, forward strand
Promoter sequences: the transcription start is the capital letter

Genes in order:
1. rimJ (b1066): ribosomal-protein-S5-alanine N-acetyltransferase

Transcription units:
- rimJ, from promoter rimJp, start -40 from rimJ, sequence tgcagaaaatggcattttggacttttcacagggtctggttgcgcaggtatagtaatacttAcagcgtattaaagacgttac. Unrated evidence.
